copper protoporphyrin IX
Rattus norvegicus, Comparative Toxicogenomics Database, MeSH C092553

Interactions in context:
- copper protoporphyrin IX inhibits the reaction [lead acetate results in increased expression of HMGB1 mRNA] (PMID 29447957)
- copper protoporphyrin IX promotes the reaction [lead acetate results in increased expression of HMOX1 mRNA] (PMID 29447957)
